NPIPB6 (Homo sapiens): relations recorded in Comparative Toxicogenomics Database

NPIPB6 is affected by 2-palmitoylglycerol [PMID 37199045]; N(alpha)-methyl-L-tryptophan [PMID 31054353]; Tetrachlorobisphenol A [PMID 31326446]; acrylamide [PMID 32763439]; aflatoxin B1 [PMID 27153756]; aristolochic acid A [PMID 33212167]; cadmium atom [PMID 35301059]; sodium arsenite [PMID 28595984]; valproic acid [PMID 29154799].